MNXR202186: (3R)-3-[(carboxylmethyl)amino]fatty acid synthase

Reaction: holo-[ACP] + a (3R)-3-[(carboxymethyl)amino]fatty acid = a (2E)-enoyl-[ACP] + glycine + H2O
Not balanced or not checked.
Compounds:
- holo-[ACP] (MNXM1091285; rheaG:9685)
- a (3R)-3-[(carboxymethyl)amino]fatty acid (MNXM1561204; chebi:193080), C5H7NO4*, charge -1, SMILES [*][C@H](CC(=O)[O-])[NH2+]CC(=O)[O-]
- a (2E)-enoyl-[ACP] (MNXM1091336; rheaG:9925)
- glycine (MNXM29; chebi:57305), C2H5NO2, charge 0, SMILES [NH3+]CC(=O)[O-]
- H2O (WATER; mnx:WATER), H2O, charge 0, SMILES [H]O[H]
EC numbers: 4.3.2.11 ((3R)-3-[(carboxylmethyl)amino]fatty acid synthase)

The same reaction in each source database:
- Rhea 74923: a (3R)-3-[(carboxymethyl)amino]fatty acid + holo-[ACP] + H(+) = a (2E)-enoyl-[ACP] + glycine + H2O
